salviol (cpd34091) in ModelSEED biochemistry

formula C20H30O2, charge 0, mass 302.456; SMILES CC(C)c1cc2c(cc1O)[C@@]1(C)C[C@@H](O)CC(C)(C)[C@@H]1CC2; InChIKey PRYXPGFZVGZNBL-ADLFWFRXSA-N

Synonyms: (+)-salviol; (2alpha)-abieta-8,11,13-triene-2,12-diol; 6alpha-hydroxyferruginol; abieta-8,11,13-triene-2alpha,12-diol

MetaCyc CPD-20242; ChEBI 138944

Formed in:
- O2 + Ferruginol + Reduced flavin <=> H2O + H+ + Flavin + salviol (rxn42364, EC 1.14.14.62)
- O2 + Ferruginol + reduced [NADPH--hemoprotein reductase] <=> H2O + H+ + salviol + oxidized [NADPH--hemoprotein reductase] (rxn53894)